Activation of reactive oxygen species leading the atherosclerosis
Adverse outcome pathway 462, AOP-Wiki. Short name: Activation of ROS leading the atherosclerosis

Abstract:
The pathogenesis of atherosclerosis is initiated by the production of reactive oxygen species (ROS: MIE), which elicit oxidative stress in the vasculature (KE1). Oxidative stress responses elicit further endothelial dysfunction (KE2). This impairs the endothelium readily causing the penetration of low-density lipoprotein (LDL) into the intima, which is directly oxidized by ROS, forming oxidized LDL (KE5). The impaired endothelium has an increased expression of adhesion molecules, which recruit blood monocytes, which adhere and then infiltrate into the intima region (KE3). The microenvironment of the impaired endothelium induces the differentiation of monocytes into macrophages (KE4). Macrophages in the intima uptake oxidized LDL intracellularly, forming foam cells (KE6) and the accumulation of lipid-rich foam cells and their debris after necrosis form plaques (i.e., lipid core, KE7)). These conditions promote the migration of fibroblasts and trans-differentiation of smooth muscle cells into myofibroblasts, which form a fibrous cap on the apical side of the plaque (KE7). Then, the increased expression of collagenase causes thinning of the fibrous cap by the degradation of collagen in the fibrous cap (KE8). These plaques are unstable and this eventually leads to rapture. The aggregation of platelets occurs around the raptured endothelium leading to the formation of three-dimensional clots (i.e. thrombosis, AO).

Events in order:
1. Molecular initiating event: Increase, Reactive oxygen species [cellular level]
2. Key event: Increase, Oxidative Stress [molecular level]
3. Key event: Increase, Endothelial Dysfunction [tissue level]
4. Key event: Increased, LDL uptake [cellular level]
5. Key event: Infiltration, Inflammatory cells [tissue level]
6. Key event: Activation, Macrophages [cellular level]
7. Key event: Foam cell formation [organ level]

Causal links:
- Increase, Reactive oxygen species leads to Increase, Oxidative Stress (adjacent, evidence high)
- Increase, Oxidative Stress leads to Increase, Endothelial Dysfunction (adjacent, evidence high)
- Increase, Oxidative Stress leads to Increased, LDL uptake (adjacent, evidence moderate)
- Increase, Endothelial Dysfunction leads to Infiltration, Inflammatory cells (adjacent, evidence moderate)
- Increased, LDL uptake leads to Foam cell formation (adjacent, evidence moderate)
- Infiltration, Inflammatory cells leads to Activation, Macrophages (adjacent, evidence moderate)
- Activation, Macrophages leads to Foam cell formation (adjacent, evidence moderate)

Prototypical stressors: Reactive oxygen species

Life stages: Adults (high)

Domain of applicability:
Life Stage Applicability
Age is a significant independent risk factor for CVD because it is associated with an increased likelihood of developing any number of other additional cardiac risk factors, including obesity and diabetes [1]. The prevalence of most types of CVDs is considerably higher among older adults compared with the general population [2]. An increase in the production of ROS occurs with advancing age [3, 4], and is linked to persistent inflammation and progression to chronic disease status. Therefore, conditions that induce ROS activation and result in thrombosis may be more applicable to adults.
Sex Applicability
Estrogen was shown to have a cardioprotective role and to be directly associated with a lower overall incidence of CVD in premenopausal women compared with age-matched men [5-7]. The decline of sex hormones has an important role in the development of CVD with advanced age, in men and women [6]. Therefore, ROS activation resulting in thrombosis may be moderate in premenopausal women.

Essentiality of the key events:
Evidence for the essentiality of Key Events (KEs) has been confirmed mostly by the attenuation of KEs by inhibitory substances, targeted gene silencing. Attenuation of KEs by inhibitory substances and modification of target gene expression (i.e., knockdown, knockout, and overexpression). Rationale for essentiality includes:
Reactive oxygen species (ROS) lead to oxidative stress [High]
Reactive oxygen species (ROS) are a group of highly reactive molecules derived from O2 metabolism [8]. Members of the ROS family include superoxide (O2-), alkoxyl radical (RO-), peroxyl radical (ROO-), hydroxyl radical (OH-), peroxynitrate (ONOO-), hydrogen peroxide (H2O2), ozone (O3), and hypochlorous acid (HOCl). Although physiological concentrations of ROS are important signaling molecules that maintain vascular homeostasis, excessive ROS production can lead to oxidative stress and the progression of vascular disease. ROS maintain vascular cell homeostasis by regulating the phenotype and fate of multiple cell types, including endothelial cells (ECs), vascular smooth muscle cells (SMCs), outer membrane cells, bone marrow cells, and resident stem/progenitor cells [9, 10]. The administration of the antioxidant N-acetylcysteine, a known inhibitor of oxidative stress, reduced the severity of atherosclerosis [11].
Oxidative stress leads to endothelial dysfunction [High]
Endothelial dysfunction is considered an early indicator of atherosclerosis characterized by the overexpression of adhesion molecules including intercellular adhesion molecule-1 (ICAM-1) and vascular cell adhesion molecule-1 (VCAM-1) [12]. Extracellular as well as intracellular ROS functions as signaling molecules that, produced either intracellularly, extracellularly or through ligand-receptor interactions, function as signaling molecules that activate ICAM-1 and regulate immune cells migration through the vascular endothelium to sites of inflammation and injury [13].
Endothelial dysfunction leads to monocyte infiltration [Moderate]
Vascular endothelial functions are critical; thus, genetic modification to disrupt their function is lethal. Maintaining nitric oxide (NO) bioavailability is one of the key functions of the vascular endothelium and is achieved by the expression of endothelial NO synthase (eNOS). The overexpression of eNOS in a diet-induced atherosclerosis model resulted in a significant reduction in atherosclerotic lesions [14]. Monocyte infiltration is associated with the induction of ICAM-1 on the endothelial cell surface, which captures circulating blood monocytes. A deficiency of ICAM-1 in apolipoprotein E deficient mice significantly reduced atherosclerotic lesions [15].
Monocyte infiltration leads to macrophage differentiation [Moderate]
The monocyte subpopulations, CC chemokine receptor 2 (CCR2)highLy6C+ inflammatory monocytes and CCRlowLy6C− resident monocytes, are generally thought to preferentially differentiate into M1 inflammatory macrophages and M2 anti-inflammatory macrophages, respectively, in early inflammation [16]. Ly6C− monocytes dominate the early phase of myocardial infarction and exhibit phagocytic, proteolytic, and inflammatory functions, as well as digesting damaged tissues. However, Ly6C− monocytes, recruited at a later phase of inflammation, have attenuated inflammatory properties and differentiate toward M2 macrophages and contribute to angiogenesis, genesis of myofibroblasts, and collagen deposition [17].
Oxidative stress leads to LDL oxidation [Moderate]
Under oxidative stress, the oxidation of LDL occurs by lipid peroxidation, primarily involving phospholipid molecules. Under pathological conditions, apolipoprotein B-containing lipoproteins in the plasma penetrate through the damaged endothelium into the vascular subendothelial intima where they are oxidized by ROS [18, 19].
Macrophage differentiation leads to foam cell formation [Moderate]
Monocytes migrate into the intima guided by chemokines [20] and differentiate into macrophages. These macrophages then take up modified lipoproteins and form foam cells as they accumulate excess lipids [21].
LDL oxidation leads to foam cell formation [Moderate]
Oxidized LDL (ox-LDL) is the archetypal source of cholesterol and inducer of foam cell formation [22]. The formation of fatty streaks is a major characteristic of atherosclerosis caused by the conversion of macrophages into foam cells. Foam cell formation is characterized by an accumulation of lipids, predominantly cholesterol esters [22, 23].
Foam cell formation leads to plaque formation [Moderate]
Subsequent cell apoptosis and necroptosis, complicated by failed efferocytosis (dead cell removal by phagocytes), lead to the formation of a lipid-rich necrotic core (NC) and production of thrombogenic tissue factors [24]. NC components and inflammatory cells promote the degradation of plaque-stabilizing extracellular fibrous matrix-like collagen and proteoglycans and thinning of the fibrous cap [25]. Hypoxia-inducible factors produced by cells contained in the NC promote pathologic neoangiogenesis, which favors intraplaque hemorrhage and further expansion of the NC. Unresolved inflammation triggers plaque calcification, which reduces further the mechanical stability of the plaque [25].
Plaque formation leads to plaque instability [Moderate]
After foam cell formation, the release of substances including matrix metalloproteinases (MMPs) increases monocyte mobilization and promotes the degradation of extracellular matrix proteins including collagen and fibronectin [26]. This process leads to plaque instability and eventually plaque rupture [27, 28].
Plaque instability leads to thrombosis [Moderate]
Mature atherosclerotic plaques are composed of a lipid core that is separated from the vessel lumen by a cap composed of fibrillar collagen [29]. Disruption of this cap exposes the plaque’s underlying thrombogenic core to the bloodstream, resulting in thromboembolism. This process of ‘plaque rupture’ is the main cause of acute coronary syndromes [30-33] and ischemic cerebral events [34-36].

Weight of evidence:
Biological plausibility and empirical support for KERs
Although ROS are generated under normal daily activity, they can be eliminated by homeostasis. Dysfunctional homeostasis and unhealthy daily habits can promote the persistent generation of ROS, resulting in chronic and high-level oxidative stress, which eventually leads to thrombosis. In general, the biological plausibility of causal linkage from reactive oxygen species as well as oxidative stress through various diseases including thrombosis is well established.
Support for the biological plausibility of KERs is summarized in the table below.
Support for biological plausibility of KERs
MIE => KE 1 | ROS generally activates the anti-oxidant system to maintain homeostasis of cellular functions. An imbalance between ROS and the anti-oxidant system leads to cellular oxidative stress, whereby cellular components are oxidized to be malfunctional. | Biological plausibility of the MIE => KE1 is high.
There is a well-established mechanistic understanding between MIE-->KE1.
KE 1 => KE 2 | Oxidative stress promotes an intracellular oxidative environment, which causes an uncoupling of endothelial nitric oxide synthase (eNOS). NO bioavailability is crucial to maintain vascular tone. Oxidative stress also alters the barrier integrity of endothelial cells and irregular expression of adhesion molecules such as ICAM-1. | Biological plausibility of KE1 => KE2 is high.
Oxidative stress is one cause of endothelial dysfunction. Inflammatory responses are also involved in endothelial dysfunction. However, a direct relationship between KE1 and KE2 is consistent with current biological knowledge.
KE 1 => KE 5 | Oxidative stress leads to the generation of excess ROS, which causes the lipid peroxidation of LDL as well as apoB modification. The final product is oxidized LDL. | Biological plausibility of KE1 => KE5 is high.
Strong relationship between KE1 => KE5 is well-established and consistent with current biological knowledge.
KE 2 => KE 3 | Endothelial dysfunction enables the easy access of circulating immune cells to the vascular intima, accompanied by the upregulation of adhesion molecules and disruption of the barrier integrity. Circulating monocytes attached to dysfunctional endothelial cells via adhesion molecules then penetrate into the intima. | Biological plausibility of KE2 => KE3 is high.
The functional relationship between KE 2 and KE 3 is consistent with current biological knowledge.
KE 3 => KE 4 | Infiltrated monocytes are differentiated into macrophages by autocrine and paracrine mechanisms. Dysfunctional endothelial cells allow various immune cells to penetrate into the intima region. Oxidative stress also contributes to the activation of these immune cells, leading to the secretion of inflammatory cytokines, which promote the differentiation of monocytes into macrophages | Biological plausibility of KE3 => KE4 is high.
KE 4 and KE 5=> KE 6 | Activated macrophages express receptors for LDL uptake. Representative receptors are the scavenger receptor and LOX-1. Macrophages uptake lipoproteins, especially oxidized-LDL, which accumulates inside the cells, termed foam cells. | Biological plausibility of KE4 => KE5 is high.
KE6 =>KE7 | Accumulated foam cells then die via necrosis. Cell debris and lipids released from the necrotic foam cells form plaques. During plaque formation, smooth muscle cells migrate underneath endothelial cells and express extracellular matrix to form a fibrous cap. | Biological plausibility of KE5 => AO is high.
KE7 =>KE8 | Cell death of the migrated smooth muscle cells causes a thinning of the fibrous cap. Extracellular matrix in the fibrous cap is also degraded by proteinases including matrix metalloproteinases. An unstable fibrous cap causes vulnerable plaques. | Biological plausibility of KE6 => AO is high.
KE8 =>KE9 | Vulnerable plaques finally rupture and components in the plaques are eroded. Platelets accumulate and form a thrombus. | Biological plausibility of KE7 => AO is high.
Empirical Support for KERs
MIE => KE 1 | Oxidative stress is a condition whereby excess intracellular ROS is not scavenged. The source of ROS varies, for example, chemical substances induce ROS via biological processes including metabolism and mitochondrial activity. ROS inhibitors such as N-acetylcysteine attenuate oxidative stress. | Empirical support of the KER between MIE and KE1 is high.
KE 1 => KE 2 | Treatment with the causative substances of ROS induction as well as oxidative stress, including hydrogen peroxide, causes endothelial dysfunction. For example, the increased expression of adhesion molecules and monocyte-endothelial adhesion are observed. These phenomena are caused by oxidative stress-induced inflammatory responses, and the scavenging of exogenous ROS with inhibitors such as N-acetylcysteine ameliorates oxidative stress-inducible endothelial dysfunction. | Empirical support of the KER between KE1 and KE2 is high.
KE 1 => KE 5 | Circulating native LDL infiltrates into the intima region of the vasculature, where ROS oxidizes LDL to form oxidized-LDL (Ox-LDL). ROS inhibitors (e.g., NAC, resveratrol, ascorbate) attenuate the oxidative modification of LDL. | Empirical support of the KER between KE1 and KE5 is high.
KE 2 => KE 3 | Monocyte infiltration is initiated by monocyte-endothelial adhesion via adhesion molecules expressed on the apical surface of endothelial cells. Adherent monocytes then infiltrate into the intima region of the vasculature. Increased expression of adhesion molecules and a leaky endothelial barrier are representative features of endothelial dysfunction. ICAM-1 deficiency in ApoE KO mice resulted in fewer atherosclerotic lesions, possibly because of the reduced recruitment of monocytes into the intima. However, few studies have provided direct evidence for a relationship between endothelial dysfunction and monocyte infiltration. | Empirical support of the KER between KE2 and KE3 is low.
KE 3 => KE 4 | Monocytes differentiate into macrophages. Many studies reported that various stimuli such as proinflammatory cytokines promote this differentiation. Atherogenic vasculature produces proinflammatory cytokines; thus, theoretically, the infiltrated monocytes should be differentiated into macrophages in the intima. An increase in macrophage-like cells is observed in atherosclerotic lesions; however, direct evidence demonstrating infiltrated monocyte differentiation is limited. | Empirical support of the KER between KE3 and KE4 is moderate.
KE 4 and KE 5=> KE 6 | Cumulative evidence suggests macrophages change their appearance related to the intracellular accumulation of lipids, leading to the formation of foam cells. The uptake of lipids, especially ox-LDL, is crucial for atherosclerotic lesions and is promoted by its receptors LOX-1 and scavenger receptor (CD36). A deficiency in these receptors results in reduced areas of lipid staining in arteries. | Empirical support of the KER between KE4-KE5 and KE6 is moderate.
KE6 =>KE7 | Inhibition of foam cell formation via the attenuation of scavenger receptors resulted in atherosclerotic plaque formation in ApoE KO mice. | Empirical support of the KER between KE6 and KE7 is moderate.
KE7 =>KE8 | Plaque instability is caused by several metalloproteinases, and their inhibition was reported to prevent vulnerable atherosclerotic plaques [1]. | Empirical support of the KER between KE7 and KE8 is moderate.
KE8 =>AO | Various blood components aggregate at the site of endothelial rupture. Tissue factors induced by inflammation and eroded by endothelial rupture have a critical role in this region, and their inhibition effectively reduced thrombosis [37]. | Empirical support of the KER between KE8 and AO is moderate.
Concordance of dose-response relationships
Studies presenting a clear dose-response relationship in the late stages of this AOP are limited because the later KEs are caused by the cumulative or constitutive effects of the earlier stages. Much evidence of dose-response relationships in the earlier KEs was reported; however, data of the later stages are sparse. In brief, oxidative stress (MIE) is caused by an imbalance between oxidants and their scavenging by anti-oxidant systems such as glutathione. The disruption of an anti-oxidant system was reported to be dose-dependent. Similarly, endothelial dysfunction was also dose-dependent; oxidative and proinflammatory chemical substances lead to eNOS instability, impaired barrier integrity, and increased adhesion molecule expression. However, the acute incidence of the early phase KEs including endothelial dysfunction is normally cleared by the homeostatic capacity of the vasculature; therefore, elicitation of the later KEs needs the consecutive or frequent occurrence of the earlier KEs rather than the strength of stimuli. Monocyte infiltration (KE3) requires the expression of adhesion molecules on the apical surface of endothelial cells, but at the appropriate time. Although macrophage differentiation (KE4) is promoted by proinflammatory cytokines, this occurs in a consecutive manner, not by a single stimulus. In this sense, consecutive inflammation in the vasculature is necessary for the differentiation of infiltrated monocytes into macrophages. LDL oxidation appears to be dose-dependent because the level of oxidants determines the fate of LDL. However, LDL is generally oxidized in the intima region of the vasculature; therefore, the causative oxidants are probably generated in the intima under oxidative conditions. KE7 through AO is a biological event that is cumulative of the earlier Kes; therefore, a dose-response relationship between apical exposure to chemicals and biological events is not obvious. Nevertheless, strong stimulation of the vascular system requires a long time to clear the early key events; thus, consecutive unhealthy conditions in the vasculature are likely to occur in a dose-dependent manner.
Temporal concordance among the key events and adverse effects
Few studies have evaluated the temporal concordance throughout this AOP. However, key event relationships between the KEs acutely elicited by stressors are well studied and established. Endothelial dysfunction (KE1) is strongly associated with oxidative stress, because excess ROS is generated in cells under oxidative stress conditions, and ROS decreased nitric oxide, inflammation, and apoptosis in the vasculature, which eventually impair endothelial functions. Temporal concordance of the relationship between MIE and KE1 has been elucidated by time-course analyses and ROS scavenging. Temporal concordance among other key events is empirically or theoretically understood; however, robust evidence for most KERs is lacking from the viewpoint of time-course analyses or inhibition of specific KEs.
Uncertainties, inconsistencies, and data gaps
Uncertainties underlying this AOP include individual variability in the anti-oxidant capacity. As mentioned previously, oxidative stress is a condition whereby excess ROS is generated intracellularly, leading to the oxidation of intracellular components. Intracellular ROS levels are generally determined by the balance between ROS and the anti-oxidant capacity of cells. However, the anti-oxidant capacity varies between individuals related to their age, dietary behavior, smoking habits, and exercise.

Known modulating factors:
Modulating Factor (MF) | Influence or Outcome | KER(s) involved
| |

Quantitative considerations:
ROS induction is well-understood in terms of the dose-response relationship and various studies elucidated the quantitative relationship between intracellular ROS levels, endothelial dysfunction, and stressors [38]. However, this AOP is based upon chronic exposure to stressors, and not a single exposure. In addition, the level of stressors should be varied over time. Therefore, the progress of the AOP is influenced by environmental conditions and individual homeostatic capacity. Because there are many confounding factors for this AOP, a quantitative understanding of KERs is needed to determine how chronic elevation of intracellular ROS levels induced by a stressor could influence the downstream KEs and AO.
Currently, there is a good quantitative understanding of how ROS activation influences oxidative stress, endothelial dysfunction, monocyte infiltration, macrophage differentiation, LDL oxidation, and foam cell formation. In addition, in most of the previous studies, the summary evidence indicates dose-response relationships, time-response relationships, and causality for ROS activation leading to increased oxidative stress, lending strong support for these KERs. However, quantitative knowledge is lacking with respect to the identity of thrombosis undergoing plaque formation and plaque instability, which makes empirical support for these KERs weak. Furthermore, data on plaque formation and plaque instability at the biological level were mainly obtained from surrogate measures, which are accepted in clinical practice as indicators of thrombosis, although they may not adequately reflect quantitative values. Taken together, quantitative evidence for the KERs at the tissue and organism levels is moderate at best.

References:
- Li, T., et al., The Role of Matrix Metalloproteinase-9 in Atherosclerotic Plaque Instability. Mediators Inflamm, 2020. 2020: p. 3872367.
- Benjamin, E.J., et al., Heart Disease and Stroke Statistics-2019 Update: A Report From the American Heart Association. Circulation, 2019. 139(10): p. e56-e528.
- Curtis, A.B., et al., Arrhythmias in Patients >/=80 Years of Age: Pathophysiology, Management, and Outcomes. J Am Coll Cardiol, 2018. 71(18): p. 2041-2057.
- North, B.J. and D.A. Sinclair, The intersection between aging and cardiovascular disease. Circ Res, 2012. 110(8): p. 1097-108.
- Iorga, A., et al., The protective role of estrogen and estrogen receptors in cardiovascular disease and the controversial use of estrogen therapy. Biol Sex Differ, 2017. 8(1): p. 33.
- Villa, A., et al., Estrogen accelerates the resolution of inflammation in macrophagic cells. Sci Rep, 2015. 5: p. 15224.
- Xue, B., et al., Protective actions of estrogen on angiotensin II-induced hypertension: role of central nitric oxide. Am J Physiol Heart Circ Physiol, 2009. 297(5): p. H1638-46.
- Phaniendra, A., D.B. Jestadi, and L. Periyasamy, Free radicals: properties, sources, targets, and their implication in various diseases. Indian J Clin Biochem, 2015. 30(1): p. 11-26.
- Singh, U. and I. Jialal, Oxidative stress and atherosclerosis. Pathophysiology, 2006. 13(3): p. 129-42.
- Konior, A., et al., NADPH oxidases in vascular pathology. Antioxid Redox Signal, 2014. 20(17): p. 2794-814.
- Shimada, K., et al., N-acetylcysteine reduces the severity of atherosclerosis in apolipoprotein E-deficient mice by reducing superoxide production. Circ J, 2009. 73(7): p. 1337-41.
- Habas, K. and L. Shang, Alterations in intercellular adhesion molecule 1 (ICAM-1) and vascular cell adhesion molecule 1 (VCAM-1) in human endothelial cells. Tissue Cell, 2018. 54: p. 139-143.
- Roebuck, K.A., Oxidant stress regulation of IL-8 and ICAM-1 gene expression: differential activation and binding of the transcription factors AP-1 and NF-kappaB (Review). Int J Mol Med, 1999. 4(3): p. 223-30.
- van Haperen, R., et al., Reduction of blood pressure, plasma cholesterol, and atherosclerosis by elevated endothelial nitric oxide. J Biol Chem, 2002. 277(50): p. 48803-7.
- Kitagawa, K., et al., Involvement of ICAM-1 in the progression of atherosclerosis in APOE-knockout mice. Atherosclerosis, 2002. 160(2): p. 305-10.
- Auffray, C., et al., Monitoring of blood vessels and tissues by a population of monocytes with patrolling behavior. Science, 2007. 317(5838): p. 666-70.
- Yang, J., et al., Monocyte and macrophage differentiation: circulation inflammatory monocyte as biomarker for inflammatory diseases. Biomark Res, 2014. 2(1): p. 1.
- Kruth, H.S., et al., Macrophage foam cell formation with native low density lipoprotein. J Biol Chem, 2002. 277(37): p. 34573-80.
- Harrison, D., et al., Role of oxidative stress in atherosclerosis. Am J Cardiol, 2003. 91(3a): p. 7a-11a.
- Hansson, G.K., Inflammatory mechanisms in atherosclerosis. J Thromb Haemost, 2009. 7 Suppl 1: p. 328-31.
- Tsimikas, S. and Y.I. Miller, Oxidative modification of lipoproteins: mechanisms, role in inflammation and potential clinical applications in cardiovascular disease. Curr Pharm Des, 2011. 17(1): p. 27-37.
- Woollard, K.J. and F. Geissmann, Monocytes in atherosclerosis: subsets and functions. Nat Rev Cardiol, 2010. 7(2): p. 77-86.
- Kruth, H.S., Receptor-independent fluid-phase pinocytosis mechanisms for induction of foam cell formation with native low-density lipoprotein particles. Curr Opin Lipidol, 2011. 22(5): p. 386-93.
- Stefanadis, C., et al., Coronary Atherosclerotic Vulnerable Plaque: Current Perspectives. J Am Heart Assoc, 2017. 6(3).
- Bentzon, J.F., et al., Mechanisms of plaque formation and rupture. Circ Res, 2014. 114(12): p. 1852-66.
- Wang, X. and R.A. Khalil, Matrix Metalloproteinases, Vascular Remodeling, and Vascular Disease. Adv Pharmacol, 2018. 81: p. 241-330.
- Newby, A.C., et al., Vulnerable atherosclerotic plaque metalloproteinases and foam cell phenotypes. Thromb Haemost, 2009. 101(6): p. 1006-11.
- Thomas, A.C., et al., Foam Cell Formation In Vivo Converts Macrophages to a Pro-Fibrotic Phenotype. PLoS One, 2015. 10(7): p. e0128163.
- in Mechanisms of Vascular Disease: A Reference Book for Vascular Specialists, R. Fitridge and M. Thompson, Editors. 2011, University of Adelaide Press
- Falk, E., P.K. Shah, and V. Fuster, Coronary plaque disruption. Circulation, 1995. 92(3): p. 657-71.
- Falk, E., Unstable angina with fatal outcome: dynamic coronary thrombosis leading to infarction and/or sudden death. Autopsy evidence of recurrent mural thrombosis with peripheral embolization culminating in total vascular occlusion. Circulation, 1985. 71(4): p. 699-708.
- Libby, P., Current concepts of the pathogenesis of the acute coronary syndromes. Circulation, 2001. 104(3): p. 365-72.
- Shah, P.K., Plaque disruption and thrombosis: potential role of inflammation and infection. Cardiol Rev, 2000. 8(1): p. 31-9.
- Carr, S., et al., Atherosclerotic plaque rupture in symptomatic carotid artery stenosis. J Vasc Surg, 1996. 23(5): p. 755-65; discussion 765-6.
- Loftus, I.M., et al., Increased matrix metalloproteinase-9 activity in unstable carotid plaques. A potential role in acute plaque disruption. Stroke, 2000. 31(1): p. 40-7.
- Sitzer, M., et al., Plaque ulceration and lumen thrombus are the main sources of cerebral microemboli in high-grade internal carotid artery stenosis. Stroke, 1995. 26(7): p. 1231-3.
- Badimon, L., T. Padro, and G. Vilahur, Atherosclerosis, platelets and thrombosis in acute ischaemic heart disease. Eur Heart J Acute Cardiovasc Care, 2012. 1(1): p. 60-74.
- Park, W.H., The effects of exogenous H2O2 on cell death, reactive oxygen species and glutathione levels in calf pulmonary artery and human umbilical vein endothelial cells. Int J Mol Med, 2013. 31(2): p. 471-6.